IARS2 (isoleucyl-tRNA synthetase 2, mitochondrial)
Signalling relations curated in SPIKE. Organism: Homo sapiens.

Interacts with: HLA-B (Y2H) [PMID 17145710]; HSP90AB1 (IP) [PMID 16263121]